Organism: Mus musculus
Source: PhosphoSitePlus regulatory sites

Modified sites with a known effect (2):
- T33 phosphorylation: LCSSLRQtHALSVLL | function: enzymatic activity, induced | process: cell differentiation, induced | note: induces MYOZ1 degradation | PMID 36574402
- S37 phosphorylation: LRQTHALsVLLDWGT | function: enzymatic activity, induced | process: cell differentiation, induced | note: induces MYOZ1 degradation | PMID 36574402

Protein: Fbxl21 (F-box and leucine-rich repeat protein 21)
Protein type: UBIQUITIN LIGASE; Ubiquitin ligase
UniProt: Q8BFZ4
